Reaction: PMF [side 1] + D-allopyranose [side 1] = PMF [side 2] + D-allopyranose [side 2]
Mass and charge balanced. Transport between compartments.
Compounds:
- PMF (MNXM01; mnx:PMF), H, charge 1, SMILES [H+]
- D-allopyranose (MNXM732105; chebi:4093), C6H12O6, charge 0, SMILES OC[C@H]1OC(O)[C@H](O)[C@H](O)[C@@H]1O

The same reaction in each source database:
- ModelSEED: H+ [outside] + D-Allose [outside] = H+ [inside] + D-Allose [inside]

Names: TRANS-RXNAVI-26524.ce.brachyexp.ALLOSE_ALLOSE; D-Allose transport via proton symport

Source identifiers: ModelSEED rxn12520
MetaNetX MNXR137045
